Amentoflavone
KEGG compound C10018
Also called: 3',8''-Biapigenin

Properties
- Formula: C30H18O10
- Exact mass: 538.09
- Mol weight: 538.4579

Classification
- Lipids > PK  Polyketides > PK12 Flavonoids > PK1204 Biflavonoids and polyflavonoids
- Phytochemical compounds > Flavonoids > Complex flavonoids > Biflavonoids and polyflavonoids

Cross-references
- CAS: 1617-53-4
- PubChem: 12204
- ChEBI: 2631
- LIPIDMAPS: LMPK12040009
- KNApSAcK: C00001015 C00042224
- 3DMET: B03462
- NIKKAJI: J34.739F
